Organism: Homo sapiens

Steps (the source gives no order; links and order are inferred where one step's product is used by another):

Reaction 1
Inputs: LCK
Outputs: LCK {active}
Catalysed by: CD45 (PTPRC)
Followed by: step 3

Reaction 2: Complex assembly
Inputs: MHC class II [extracellular region] + CD4 + TCR-CD3
Outputs: TCR-CD3/MHC II/CD4
Where:
  MHC class II = complex of MHC class II beta (HLA-DRB1), MHC class II alpha (HLA-DRA)
  TCR-CD3 = complex of 2 CD3Z antigen zeta polypeptide (CD247), TCR-beta (TRB), TCR-alpha (TRA), CD3G antigen gamma polypeptide, CD3D antigen delta polypeptide, 2 CD3E antigen epsilon polypeptide
  TCR-CD3/MHC II/CD4 = complex of MHC class II alpha (HLA-DRA), CD3D antigen delta polypeptide, 2 CD3Z antigen zeta polypeptide (CD247), CD3G antigen gamma polypeptide, 2 CD3E antigen epsilon polypeptide, MHC class II beta (HLA-DRB1), TCR-beta (TRB), TCR-alpha (TRA), CD4
Followed by: step 3

Reaction 3: Complex assembly
Inputs: LCK {active} + TCR-CD3/MHC II/CD4
Outputs: TCR-CD3/MHC II/CD4/LCK
Where:
  TCR-CD3/MHC II/CD4/LCK = complex of MHC class II alpha (HLA-DRA), CD3D antigen delta polypeptide, 2 CD3Z antigen zeta polypeptide (CD247), CD3G antigen gamma polypeptide, 2 CD3E antigen epsilon polypeptide, MHC class II beta (HLA-DRB1), LCK {active}, TCR-beta (TRB), TCR-alpha (TRA), CD4
Followed by: step 4

Reaction 4: Complex assembly
Inputs: ZAP70 + TCR-CD3/MHC II/CD4/LCK
Outputs: TCR-CD3/MHC II/CD4/LCK/ZAP70
Where:
  TCR-CD3/MHC II/CD4/LCK/ZAP70 = complex of MHC class II alpha (HLA-DRA), CD3D antigen delta polypeptide, 2 CD3Z antigen zeta polypeptide (CD247), CD3G antigen gamma polypeptide, 2 CD3E antigen epsilon polypeptide, MHC class II beta (HLA-DRB1), LCK {active}, TCR-beta (TRB), ZAP70 {active}, TCR-alpha (TRA), CD4
Followed by: step 18, step 5

Reaction 5
Inputs: LAT
Outputs: LAT {active}
Catalysed by: TCR-CD3/MHC II/CD4/LCK/ZAP70
Followed by: step 6, step 7

Reaction 6
Inputs: SHC/GRB2/SOS-1
Outputs: SHC/GRB2/SOS-1 {active}
Catalysed by: LAT {active}
Where:
  SHC/GRB2/SOS-1 = complex of GRB2, SHC (SHC1), Sos1
  SHC/GRB2/SOS-1 {active} = complex of GRB2, SHC (SHC1), Sos1
Followed by: step 21

Reaction 7
Inputs: PLC-gamma (PLCG1)
Outputs: PLC-gamma (PLCG1) {active}
Catalysed by: LAT {active}
Followed by: step 8

Reaction 8
Inputs: PIP2
Outputs: IP3 + DAG
Catalysed by: PLC-gamma (PLCG1) {active}
Followed by: step 17, step 9

Reaction 9: Transport
Inputs: calcium
Outputs: calcium [cytoplasm]
Catalysed by: IP3
Followed by: step 17, step 10

Reaction 10: Complex assembly
Inputs: CaM + calcium [cytoplasm]
Outputs: CaM/Ca ++
Where:
  CaM = any of Similar to CaM1, Similar to CaM2, CaM1, CaM2 (CAMK2B), CaM3, Similar to CaM3
  CaM/Ca ++ = complex of CaM, calcium
Followed by: step 11

Reaction 11
Inputs: Calcineurin
Outputs: Calcineurin {active}
Catalysed by: CaM/Ca ++
Where:
  Calcineurin = complex of Calcineurin A alpha (PPP3CA), Calcineurin A gamma (PPP3CC), Calcineurin A beta (PPP3CB)
  Calcineurin {active} = complex of Calcineurin A alpha (PPP3CA), Calcineurin A gamma (PPP3CC), Calcineurin A beta (PPP3CB)
Followed by: step 12, step 13, step 14

Reaction 12
Inputs: Calcineurin {active}
Outputs: Calcineurin
Catalysed by: tacrolimus
Followed by: step 11

Reaction 13
Inputs: Calcineurin {active}
Outputs: Calcineurin
Catalysed by: ciclosporin (jp14)
Followed by: step 11

Reaction 14
Inputs: NFATc
Outputs: NFATc {active} [cytoplasm]
Catalysed by: Calcineurin {active}
Where:
  NFATc = any of NFATC1
  NFATc {active} = any of NFATC1
Followed by: step 15

Reaction 15: Transport
Inputs: NFATc {active} [cytoplasm]
Outputs: NFATc {active} [nucleus]
Followed by: step 16

Reaction 16: Gene expression
Positive regulators: NFATc {active} [nucleus]

Reaction 17
Inputs: PKC
Outputs: PKC {active}
Catalysed by: calcium [cytoplasm] | DAG
Where:
  PKC = any of PKC-alpha (PRKCA), PKC-beta (PRKCB)
  PKC {active} = any of PKC-alpha (PRKCA), PKC-beta (PRKCB)
Followed by: protein ubiquitination

Reaction 18
Inputs: Vav (VAV1)
Outputs: Vav (VAV1) {active}
Catalysed by: TCR-CD3/MHC II/CD4/LCK/ZAP70
Followed by: step 24

Reaction 19
Inputs: FYN
Outputs: FYN {active}
Catalysed by: CD45 (PTPRC)
Followed by: step 20

Reaction 20
Inputs: Vav (VAV1)
Outputs: Vav (VAV1) {active}
Catalysed by: FYN {active}
Followed by: step 24

Reaction 21
Inputs: RAS (HRAS) + gtp
Outputs: RAS (HRAS) {active} + guanosine diphosphate
Catalysed by: SHC/GRB2/SOS-1 {active}
Followed by: step 22, step 25, step 26

Reaction 22
Inputs: PI3K
Outputs: PI3K {active}
Catalysed by: RAS (HRAS) {active}
Where:
  PI3K = complex of PI3K regulatory subunit polypeptide 1 (PIK3R1), phosphatidylinositol-4,5-bisphosphate 3-kinase (PIK3CA)
  PI3K {active} = complex of PI3K regulatory subunit polypeptide 1 (PIK3R1), phosphatidylinositol-4,5-bisphosphate 3-kinase (PIK3CA)
Followed by: step 23

Reaction 23
Inputs: Vav (VAV1)
Outputs: Vav (VAV1) {active}
Catalysed by: PI3K {active}
Followed by: step 24

Reaction 24
Inputs: RAC1 + gtp
Outputs: RAC1 {active} + guanosine diphosphate
Catalysed by: Vav (VAV1) {active}
Followed by: step 25, step 34

Reaction 25
Inputs: RAS (HRAS) {active} + guanosine diphosphate
Outputs: RAS (HRAS) + gtp
Catalysed by: GAP
Where:
  GAP = any of ARHGAP6, ARAP1, n-CHIMERIN (CHN1), p67phox (NCF2), ARFGAP3, ARFGAP1, ARAP2, DDEF1 (ASAP1), ARHGAP1, ARHGAP4, DDEF2 (ASAP2), RALBP1, ARHGAP5
Followed by: step 21

Reaction 26
Inputs: RAF1
Outputs: RAF1 {active}
Catalysed by: RAS (HRAS) {active}
Followed by: step 27

Reaction 27
Inputs: MEK1 (MAP2K1)
Outputs: MEK1 (MAP2K1) {active}
Catalysed by: RAF1 {active}
Followed by: step 28

Reaction 28
Inputs: ERK1 (MAPK3)
Outputs: ERK1 (MAPK3) {active} [cytoplasm]
Catalysed by: MEK1 (MAP2K1) {active}
Followed by: step 30, step 29

Reaction 29
Inputs: ERK1 (MAPK3) {active} [cytoplasm]
Outputs: ERK1 (MAPK3)
Catalysed by: HePTP (PTPN7)
Followed by: step 28

Reaction 30: Transport
Inputs: ERK1 (MAPK3) {active} [cytoplasm]
Outputs: ERK1 (MAPK3) {active} [nucleus]
Followed by: step 31, step 32

Reaction 31
Inputs: c-FOS
Outputs: c-FOS {active}
Compartment: nucleus
Catalysed by: ERK1 (MAPK3) {active}
Followed by: step 38

Reaction 32
Inputs: ELK-1 (ELK1)
Outputs: ELK-1 (ELK1) {active}
Compartment: nucleus
Catalysed by: ERK1 (MAPK3) {active}
Followed by: step 33

Reaction 33: Gene expression
Positive regulators: ELK-1 (ELK1) {active} [nucleus]

Reaction 34
Inputs: MEKK1 (MAP3K1)
Outputs: MEKK1 (MAP3K1) {active}
Catalysed by: RAC1 {active}
Followed by: step 35, protein ubiquitination

Reaction 35
Inputs: MKK4 (MAP2K4)
Outputs: MKK4 (MAP2K4) {active}
Catalysed by: MEKK1 (MAP3K1) {active}
Followed by: step 36

Reaction 36
Inputs: JNK (MAPK8)
Outputs: JNK (MAPK8) {active}
Catalysed by: MKK4 (MAP2K4) {active}
Followed by: step 37

Reaction 37
Inputs: c-JUN
Outputs: c-JUN {active}
Compartment: nucleus
Catalysed by: JNK (MAPK8) {active}
Followed by: step 38

Reaction 38: Complex assembly
Inputs: c-FOS {active} + c-JUN {active}
Outputs: AP-1 {active}
Compartment: nucleus
Where:
  AP-1 {active} = complex of c-FOS, c-JUN
Followed by: step 39

Reaction 39: Gene expression
Positive regulators: AP-1 {active} [nucleus]

Reaction 40: Transport
Inputs: NF-kappa-B {form 2} [cytoplasm]
Outputs: NF-kappa-B {form 2} [nucleus]
Where:
  NF-kappa-B {form 2} = complex of p50, RELA
Followed by: step 41

Reaction 41: Gene expression
Positive regulators: NF-kappa-B {form 2} [nucleus]

Genes (54): ARAP1, ARAP2, ARFGAP1, ARFGAP3, ARHGAP1, ARHGAP4, ARHGAP5, ARHGAP6, ASAP1, ASAP2, CAMK2B, CD247, CD3D, CD3E, CD3G, CD4, CHN1, ELK1, FOS, FYN, GRB2, HLA-DRA, HLA-DRB1, HRAS, JUN, LAT, LCK, MAP2K1, MAP2K4, MAP3K1, MAPK3, MAPK8, NCF2, NFATC1, PIK3CA, PIK3R1, PLCG1, PPP3CA, PPP3CB, PPP3CC, PRKCA, PRKCB, PTPN7, PTPRC, RAC1, RAF1, RALBP1, RELA, SHC1, SOS1, TRA, TRB, VAV1, ZAP70

These steps make up the pathway: t cell receptor signaling pathway
BioCarta (as imported by the Pathway Interaction Database) tcrpathway

Outcomes:
- protein ubiquitination: positive regulators: PKC {active}